Organism: Toxoplasma gondii ME49
Source: Library of Apicomplexan Metabolic Pathways (LAMP)

Enzymes:
- Aldo-keto reductase; EC Number: 1.1.1.-; Gene id: TGME49_208040
- Aldo-keto reductase; EC Number: 1.1.1.-; Gene id: TGME49_270100
- Pyridoxal 5'-phosphate synthase; EC Number: 1.4.3.5; Gene id: TGME49_249650; Protein localisation: Mitochondrion; Localisation data source: Previous publication
- Pyridoxal kinase; EC Number: 2.7.1.35; Gene id: TGME49_297080; Protein localisation: Cytoplasm-nuclear; Localisation data source: Previous publication
- Phosphatase; EC Number: 3.1.3.-; Gene id: TGME49_209870
- Phosphatase; EC Number: 3.1.3.-; Gene id: TGME49_289980
- Pyridoxal 5'-phosphate synthase - Pdx1 (part of PLP synthase complex); EC Number: none; Gene id: TGME49_237140; Protein localisation: Cytosol; Localisation data source: Previous publication
- Glutamine amidotransferase - Pdx2 (part of PLP synthase complex); EC Number: none; Gene id: TGME49_281490
- Serine hydroxymethyltransferase (SHMT); EC number: 2.1.2.1; Gene id: TGME49_234190; Protein localisation: Cytoskeleton; Localisation data source: Previous publication
- Aminolevulinate synthase; EC number: 2.3.1.37; Gene id: TGME49_258690
- Serine C-palmitoyltransferase; EC number: 2.3.1.50; Gene id: TGME49_290970
- Serine C-palmitoyltransferase; EC number: 2.3.1.50; Gene id: TGME49_290980
- Aspartate transaminase; EC number: 2.6.1.1; Gene id: TGME49_248600; Protein localisation: Cytosol; Localisation data source: Previous publication
- Ornithine aminotransferase; EC number: 2.6.1.13; Gene id: TGME49_269110
- Branched-chain-amino-acid-transaminase; EC number: 2.6.1.42; Gene id: TGME49_281500
- Branched-chain-amino-acid-transaminase; EC number: 2.6.1.42; Gene id: TGME49_297850
- Aromatic-amino-acid transaminase; EC number: 2.6.1.57; Gene id: TGME49_234440
- Cysteine desulfurase; EC number: 2.8.1.7; Gene id: TGME49_211090; Protein localisation: Apicoplast; Localisation data source: Previous publication
- Cysteine desulfurase; EC number: 2.8.1.7; Gene id: TGME49_294380
- Cysteine desulfurase; EC number: 2.8.1.7; Gene id: TGME49_300120; Protein localisation: Apicoplast; Localisation data source: Previous publication
- Lysine decarboxylase; EC number: 4.1.1.18; Gene id: TGME49_236570; Protein localisation: Nucleus; Localisation data source: Previous publication
- Lysine decarboxylase; EC number: 4.1.1.18; Gene id: TGME49_280700
- Phosphatidylserine decarboxylase; EC number: 4.1.1.65; Gene id: TGME49_225550; Protein localisation: Apicoplast; Localisation data source: Previous publication
- Phosphatidylserine decarboxylase; EC number: 4.1.1.65; Gene id: TGME49_269920; Protein localisation: Cytosol; Localisation data source: Previous publication
- Alanine racemase; EC number: 5.1.1.1; Gene id: TGME49_318720

This is the pathway Pyridoxal phosphate (Vitamin B6) metabolism

Pyridoxal 5’-phosphate (PLP) is the active form of vitamin B6, whereas pyridoxamine, pyridoxal and pyridoxine and their phosphate esters form the vitamin B6 complex. PLP is a cofactor crucial for the functioning of many enzymes involved in amino acid metabolism. There are two different routes of de novo PLP synthesis present in different organisms. In the DOXP-dependent first route, the PLP precursor pyridoxine 5’-phosphate (PNP) is produced from 4-phosphohydroxyl-L-threonine (4PHT) and 1-deoxy-D-xylulose-5-phosphate (DOXP) by the actions of the enzymes PdxA and PdxJ. These precursors are synthesised from two independent pathways from metabolites of carbohydrate metabolism. PNP can then be converted to PLP by the enzyme pyridoxal 5’-phosphate synthase (pyridoxamine/pyridoxine 5’-phosphate oxidase). In the DOXP-independent second route, PLP synthesis is catalysed by the actions of Pdx1 and Pdx2 with glutamine, ribulose 5-phosphate (or ribose 5-phosphate) and glyceraldehyde 3-phosphate (or glycerone phosphate) as substrates [1]. The pyridoxine, pyridoxamine and pyridoxal can be phosphorylated with the action of the enzyme pyridoxal kinase (PdxK) and the former two can be converted to the later by the action of pyridoxal 5’-phosphate synthase mentioned above.
Of the two routes mentioned above, DOXP-independent route is responsible for the de novo PLP biosynthesis in apicomplexans Plasmodium falciparum and Toxoplasma gondii. The biosynthesis of PLP was detected in P. falciparum with labelling experiments by Cassera et al [2] and it is then confirmed to be DOXP-independent pathway by Wrenger et al [3]. The de novo biosynthesis of PLP via the action of Pdx1 and Pdx2 enzymes was also experimentally demonstrated in T. gondii [4]. P. falciparum genome also possesses the PdxK enzyme which catalyses phosphorylation of salvaged pyridoxal and other vitamers and its activity has also been experimentally verified [3]. The ortholog of this enzyme is also present in T. gondii genome.
Pyridoxal phosphate dependent enzymes in T. gondii genome

Sources and fates of metabolites:
- substrate Glutamine, from Glutamate metabolism
- product Glutamate, used in Glutamate metabolism
- substrate D-Ribulose-5P, from Pentose phosphate cycle
- substrate Glyceraldehyde-3P, from Glycolysis
- substrate Pyridoxal, from Host
- product 4-Pyridoxate, used in ?
- substrate Pyridoxine, from Host
- substrate Pyridoxamine, from Host
